pyreudione A, pyreudione B, pyreudione C, pyreudione D and 1 more biosynthetic gene cluster from Pseudomonas fluorescens (MIBiG BGC0002075)

Organism: Pseudomonas fluorescens (NCBI taxon 294)
Biosynthetic class: NRPS, Type I (thioesterases pys (Type I); release by other (Dieckmann-type cyclization) [doi:10.1002/anie.201603312, doi:10.1016/j.chembiol.2018.02.013])
Locus: NZ_LVEJ01000014.1, positions 27345-31238. Evidence linking the locus to the compound: Knock-out studies; Enzymatic assays; Heterologous expression
Annotation: completeness complete, quality questionable.

The single NRPS is multispecific with regards to amino acid activation (L-proline, L-pipecolic acid) and C starter domain substrate specificity (3-oxo fatty acids of different length and saturation), thereby allowing to form different tetramic acids via Dieckmann-type cyclization. Depending on the amino acid substrate, acyltetramic acids with a pyrrolizidine (A domain substrate: L-proline) or an indolicidine (A domain substrate: L-pipecolic acid) core structure are formed.

Compounds
- pyreudione A: C15H23NO3, 265.1678 Da; class Proline-derived, Tetramate alkaloid; moieties alkyl side chain, Pyrrolizidine dione; SMILES O=C([C@@]1([H])N(C/2=O)CCC1)C2=C(O)/CCCCCCC; bioactivity: antibacterial at 25.0 µg/mL, cytotoxic at 28.0 µg/mL, antiprotozoal at 11.0 µg/mL; structure evidence: NMR [doi:10.1002/anie.201603312]; Mass spectrometry [doi:10.1002/anie.201603312]; Total synthesis [doi:10.1002/anie.201603312]; database ids npatlas:NPA024339, chebi:219377, pubchem:139591486
- pyreudione B: C17H27NO3, 293.1991 Da; class Proline-derived, Tetramate alkaloid; moieties alkyl side chain, Pyrrolizidine dione; SMILES O/C(CCCCCCCCC)=C(C(N1[C@@]2([H])CCC1)=O)/C2=O; bioactivity: antibacterial at 3.12 µg/mL, cytotoxic at 24.0 µg/mL, antiprotozoal at 2.0 µg/mL; structure evidence: NMR [doi:10.1002/anie.201603312]; Total synthesis [doi:10.1002/anie.201603312]; Mass spectrometry [doi:10.1002/anie.201603312]; database ids chebi:219383, npatlas:NPA024340, pubchem:139591487
- pyreudione C: C17H25NO3, 291.1834 Da; class Proline-derived, Tetramate alkaloid; moieties alkyl side chain, Pyrrolizidine dione; SMILES CCCCCCC/C=C/C(=C/1\C(=O)[C@@H]2CCCN2C1=O)/O; bioactivity: antibacterial at 1.56 µg/mL, cytotoxic at 13.0 µg/mL, antiprotozoal at 1.0 µg/mL; structure evidence: NMR [doi:10.1002/anie.201603312]; Mass spectrometry [doi:10.1002/anie.201603312]; database ids chebi:219389, pubchem:139591488, npatlas:NPA024341
- pyreudione D: C19H29NO3, 319.2147 Da; class Proline-derived, Tetramate alkaloid; moieties alkyl side chain, Pyrrolizidine dione; SMILES O/C(CCC/C=C\CCCCCC)=C(C(N1[C@@]2([H])CCC1)=O)/C2=O; bioactivity: antibacterial at 0.78 µg/mL, cytotoxic at 50.0 µg/mL, antiprotozoal at 5.0 µg/mL; structure evidence: NMR [doi:10.1002/anie.201603312]; Mass spectrometry [doi:10.1002/anie.201603312]; database ids pubchem:146682053, npatlas:NPA024342, chebi:219394
- pyreudione E: C16H25NO3, 279.1834 Da; class Tetramate alkaloid; moieties alkyl side chain, Indolizidine dione; SMILES CCCCCCC/C(O)=C1\C(=O)[C@@H]2CCCCN2C1=O; bioactivity: antibacterial at 12.5 µg/mL, antiprotozoal at 5.7 µg/mL; structure evidence: NMR [doi:10.1016/j.chembiol.2018.02.013]; Mass spectrometry [doi:10.1016/j.chembiol.2018.02.013]; Total synthesis [doi:10.1016/j.chembiol.2018.02.013]; database ids pubchem:146684619, npatlas:NPA028502, chebi:219761

Assembly line
Module pys on pys (NRPS type1): condensation (Starter) - adenylation selecting proline, pipecolic acid, 4-hydroxyproline, 4-oxoproline, azetidine-2-carboxylic acid [ATP-PPi exchange assay [doi:10.1016/j.chembiol.2018.02.013]] - PCP

Enzyme order: pys => pyreudione A (O/C(CCCCCCC)=C(C(N1[C@]2(CCC1)[H])=O)/C2=O), The single NRPS is multispecific with regards to amino acid activation (L-proline, L-pipecolic acid) and C starter domain substrate specificity (3-oxo fatty acids of different length and saturation), thereby allowing to form different tetramic acids via Dieckmann-type cyclization. Depending on the amino acid substrate, acyltetramic acids with a pyrrolizidine (A domain substrate: L-proline) or an indolicidine (A domain substrate: L-pipecolic acid) core structure are formed. Product if saturated C10 fatty acid is condensed to L-proline; pyreudione B (O/C(CCCCCCCCC)=C(C(N1[C@]2(CCC1)[H])=O)/C2=O), Product if saturated C12 fatty acid is condensed to L-proline; pyreudione C (OC(/C=C/CCCCCCC)=C(C(N1[C@]2(CCC1)[H])=O)/C2=O), Product if unsaturated C12 fatty acid is condensed to L-proline; pyreudione D (O/C(CCC/C=C\CCCCCC)=C(C(N1[C@]2(CCC1)[H])=O)/C2=O), Product if unsaturated C14 fatty acid is condensed to L-proline; pyreudione E (O/C(CCCCCCC)=C(C(N1[C@]2(CCCC1)[H])=O)/C2=O), Product if L-pipecolic acid is activated by the A-domain and condensed with saturated C10 fatty acid [doi:10.1002/anie.201603312, doi:10.1016/j.chembiol.2018.02.013]

Operon: pys

Genes, in cluster order
- pys (A8O26_RS14270, WP_064118616.1): non-ribosomal peptide synthetase. predicted role: biosynthetic; domain order Condensation_Starter - AMP-binding - PCP - Thioesterase

References: PMID 27294402, PMID 29606578, PMID 31294961, doi:10.1002/anie.201603312, doi:10.1016/j.chembiol.2018.02.013, doi:10.1021/acschembio.9b00388